Reaction: UDP-2-N,3-O-bis[(3R)-3-hydroxyacyl]-alpha-D-glucosamine + a soluble [acyl-carrier protein] = UDP-3-O-[(3R)-3-hydroxyacyl]-alpha-D-glucosamine + a (3R)-3-hydroxyacyl-[acyl-carrier protein]
Not balanced or not checked.
Compounds:
- UDP-2-N,3-O-bis[(3R)-3-hydroxyacyl]-alpha-D-glucosamine (MNXM1563155; metacycM:UDP-2N-3R-hydroxyacyl-3O-3R-hydroxyacyl-GlcN), C23H33N3O20P2*2, charge -2, SMILES [*]C[C@@H](O)CC(=O)N[C@H]1[C@@H](OP(=O)([O-])OP(=O)([O-])OC[C@H]2O[C@@H](N3C=CC(=O)NC3=O)[C@H](O)[C@@H]2O)O[C@H](CO)[C@@H](O)[C@@H]1OC(=O)C[C@H](O)C[*]
- a soluble [acyl-carrier protein] (MNXM740695; metacycM:ACP), C14H25N3O8PS*2, charge -1, SMILES [*]N[C@@H](COP(=O)([O-])OCC(C)(C)[C@@H](O)C(=O)NCCC(=O)NCCS)C([*])=O
- UDP-3-O-[(3R)-3-hydroxyacyl]-alpha-D-glucosamine (MNXM1563156; metacycM:UDP-3R-hydroxyacyl-GlcN), C19H29N3O18P2*, charge -1, SMILES [*]C[C@@H](O)CC(=O)O[C@@H]1[C@@H]([NH3+])[C@@H](OP(=O)([O-])OP(=O)([O-])OC[C@H]2O[C@@H](N3C=CC(=O)NC3=O)[C@H](O)[C@@H]2O)O[C@H](CO)[C@H]1O
- a (3R)-3-hydroxyacyl-[acyl-carrier protein] (MNXM738487; metacycM:OH-ACYL-ACP), C18H30N3O10PS*3, charge -1, SMILES [*]C[C@@H](O)CC(=O)SCCNC(=O)CCNC(=O)[C@H](O)C(C)(C)COP(=O)([O-])OC[C@H](N[*])C([*])=O

The same reaction in each source database:
- MetaCyc: a (3R)-3-hydroxyacyl-[acyl-carrier protein] + UDP-3-O-[(3R)-3-hydroxyacyl]-alpha-D-glucosamine => UDP-2-N,3-O-bis[(3R)-3-hydroxyacyl]-alpha-D-glucosamine + a soluble [acyl-carrier protein] + H+

Names: UDP-3-O-(3-hydroxymyristoyl)glucosamine N-acyltransferase
EC numbers: 2.3.1.191 (UDP-3-O-(3-hydroxymyristoyl)glucosamine N-acyltransferase)
Source identifiers: MetaCyc RXN-22482
MetaNetX MNXR199336
